Caption: Candidate antiviral agents for SARS-CoV-2 in relation to the viral replication cycle. SARS-CoV-2 enters host cells either through an endosomal pathway or by virus–cell fusion mediated by spike (S) glycoprotein binding to the host cell receptor angiotensin-converting enzyme 2 (ACE2). Viral genomic RNA is unveiled in the cytoplasm, and the single-stranded positive-sense genome is transcribed to produce the viral proteases papain-like protease (PLpro) and 3C-like serine protease (3CLpro), which cleave the two large polyproteins (pp1a and pp1ab) into 16 mature nonstructural proteins (NSPs), including two replicase polyproteins (RNA-dependent RNA polymerase (RdRp) and helicase (Hel)). Mature NSPs and the RdRp and Hel proteins are gathered into replication–transcription complexes (RTCs) for viral replication and transcription. RTCs synthesize negative-strand guide RNA (gRNA) and a set of subgenomic RNAs for viral replication and transcription. The newly produced subgenomic RNAs are translated into viral structural proteins such as the S, membrane (M), and envelope (E) proteins. These proteins are inserted into the membrane of the rough endoplasmic reticulum (ER) and then transported to the ER-Golgi intermediate compartment (ERGIC) to assemble with the N protein-encapsidated RNA to form viral particles. Virions are then released from the cell through exocytosis.
Paper: Chinese Therapeutic Strategy for Fighting COVID-19 and Potential Small-Molecule Inhibitors against Severe Acute Respiratory Syndrome Coronavirus 2 (SARS-CoV-2). Namrta Choudhry, et al. J Med Chem. 2020 Aug 26 :acs.jmedchem.0c00626. PMC7489051, F3
Pathway figure: Candidate antiviral agents for SARS-CoV-2 in relation to the viral replication cycle
